Kinetic measurements of one enzymatic reaction
Spinacia oleracea: enzyme, DIT1 (Q41364). Source: The Arabidopsis mutant dct is deficient in the plastidic glutamate/malate translocator DiT2 (PMID 12887583).
  forward direction; inhibited by Oxaloacetate; rate law Inhibition; recombinant; pH 7.5, 22 °C; Ki(Oxaloacetate) 6e-05 ± 2e-05 M
Spinacia oleracea: enzyme, DIT2 (Q8L7Z9). Source: The Arabidopsis mutant dct is deficient in the plastidic glutamate/malate translocator DiT2 (PMID 12887583).
  forward direction; rate law Michaelis-Menten; recombinant; pH 7.5, 22 °C; Km(L-Malate) 0.0003 ± 0.0001 M
Spinacia oleracea:
  forward direction; rate law Michaelis-Menten; recombinant; pH 7.5, 22 °C; Km(L-Malate) 0.00035 ± 3e-05 M
  forward direction; rate law Inhibition; recombinant; pH 7.5, 22 °C; Ki(2-Oxoglutarate) 0.00029 ± 0.00012 M
  forward direction; rate law Inhibition; recombinant; pH 7.5, 22 °C; Ki(2-Oxoglutarate) 0.00211 ± 0.00012 M
  forward direction; rate law Inhibition; recombinant; pH 7.5, 22 °C; Ki(L-Glutamate) 0.00767 ± 0.00147 M
  forward direction; rate law Inhibition; recombinant; pH 7.5, 22 °C; Ki(Oxaloacetate) 0.00035 ± 6e-05 M

Reaction: L-Malate <-> L-Malate (SABIO-RK)